1-(9Z,12Z,15Z-octadecatrienoyl)-2-(7Z-hexadecenoyl)-sn-glycero-3-phosphate (cpd25207) in ModelSEED biochemistry

formula C37H63O8P, charge -2, mass 668.0; SMILES CC/C=C\C/C=C\C/C=C\CCCCCCCC(=O)OC[C@H](COP(=O)([O-])[O-])OC(=O)CC/C=C/CCCCCCCCCCC; InChIKey XDPUZFBFGDXNEG-UWIZONBRSA-L

Synonyms: 1-18:3-2-16:1-phosphatidate; 18:3-16:1-PA

MetaCyc CPD-8370

Formed in:
- H2O [inside] + ATP [inside] + 1-(9Z,12Z,15Z-octadecatrienoyl)-2-(7Z-hexadecenoyl)-sn-glycero-3-phosphate [inside] => ADP [inside] + Phosphate [inside] + H+ [inside] + 1-(9Z,12Z,15Z-octadecatrienoyl)-2-(7Z-hexadecenoyl)-sn-glycero-3-phosphate [outside] (rxn18298, EC 3.6.3.1)